A glycan

## Properties
  Composition: (Gal)1 (Glc)2 (Glc6Ac)1 (LRha2Ac)1 (*)2 (P)1

The glycan described above: (Gal)1 (Glc)2 (Glc6Ac)1 (LRha2Ac)1 (*)2 (P)1
KEGG glycan G12215

## Cross-references
  CCSD
  GlyTouCan: G06050VU
